NOL6 (nucleolar protein family 6 (RNA-associated))
Signalling relations curated in SPIKE. Organism: Homo sapiens.

- Upstream: MYC activates (+) NOL6 by transcription regulation. MYC putative target genes [Zeller 2006, PMID 17093053]